Organism: Homo sapiens

Steps in order:

Reaction 1: TLR1/2 ligand binds to CD14
CD14, a GPI-anchored molecule found on the cell surface of human phagocytes, has been identified as a co-receptor that interacts with LPS. CD14 has been also implicated in TLR-2 signalling [Hajishengallis G et al 2006; Zivkovic A et al 2011]. Studies have demonstrated that CD14 can bind to triacylated lipoproteins and mediate the activation of the innate immune system trough TLR2:TLR1 complex [Nakata T et al 2006; Manukyan M et al 2005; Triantafilou M et al 2006]
Inputs: GPI-N345-CD14 [plasma membrane] + TLR1:TLR2 recognized ligand [extracellular region]
Outputs: TLR1:TLR2 ligand:CD14 [plasma membrane]
Where:
  GPI-N345-CD14: with N-asparaginyl-glycosylphosphatidylinositolethanolamine at 345
  TLR1:TLR2 recognized ligand = any of PorB Homotrimer, Triacyl lipopeptide
  PorB Homotrimer = complex of 3 Major outer membrane protein P (porB)
  TLR1:TLR2 ligand:CD14 = complex of GPI-N345-CD14, TLR1:TLR2 recognized ligand
References, PMID: 15714590, 16880211
Followed by: step 2

Reaction 2: TLR1:TLR2 is recruited to ligand:CD14
The TLR2:TLR1 complex recognizes Neisserial PorB and Mycobacterial triacylated lipoproteins and peptides, amongst others.
Inputs: TLR1:TLR2 + TLR1:TLR2 ligand:CD14
Outputs: TLR1:TLR2:TLR1/2 ligand:CD14
Takes place in: plasma membrane
Inhibited by: SFTPA oligomer, SFTPD oligomer [extracellular region]
Where:
  TLR1:TLR2 = complex of TLR2, TLR1
  TLR1:TLR2:TLR1/2 ligand:CD14 = complex of TLR1:TLR2, TLR1:TLR2 ligand:CD14
  SFTPA oligomer, SFTPD oligomer = any of SFTPA oligomer, SFTPD oligomer
References, PMID: 10426996, 12975352, 16455995, 15241424
Leads on, in another pathway, to: Activated TLR2/4 interacts with MAL (TIRAP)

Genes (sub-pathways included) (112): AGER, ALPK1, APP, ATF1, ATF2, BTK, BTRC, CASP8, CD14, CD36, CHUK, CREB1, CUL1, DUSP3, DUSP4, DUSP6, DUSP7, ECSIT, ELK1, FBXW11, FGA, FGB, FGG, FOS, HMGB1, IKBIP, IKBKB, IKBKG, IRAK1, IRAK2, IRAK3, IRAK4, JUN, LRRC14, LY96, MAP2K1, MAP2K3, MAP2K4, MAP2K6, MAP2K7, MAP3K1, MAP3K7, MAP3K8, MAPK1, MAPK10, MAPK11, MAPK14, MAPK3, MAPK7, MAPK8, MAPK9, MAPKAPK2, MAPKAPK3, MEF2A, MEF2C, MYD88, N4BP1, NFKB1, NFKB2, NFKBIA, NFKBIB, NKIRAS1, NKIRAS2, NLRC5, NLRX1, NOD1, NOD2, PELI1, PELI2, PELI3, PPP2CA, PPP2CB, PPP2R1A, PPP2R1B, PPP2R5D, RELA, RIPK2, RPS27A, RPS6KA1, RPS6KA2, RPS6KA3, RPS6KA5, S100A1, S100A12, S100A8, S100A9, S100B, SAA1, SIGIRR, SKP1, SOCS1, TAB1, TAB2, TAB3, TIFA, TIRAP, TLR1, TLR2, TLR4, TLR6, TNIP2, TP53, TRAF2, TRAF6, UBA52, UBB, UBC, UBE2N, UBE2V1, USP14, USP18, VRK3
Neisseria meningitidis MC58 genes: porB
Chlamydia trachomatis D/UW-3/CX genes: mip
Severe acute respiratory syndrome coronavirus 2 genes: N

These steps make up the pathway: Toll Like Receptor TLR1:TLR2 Cascade
Reactome R-HSA-168179; GO: toll-like receptor TLR1:TLR2 signaling pathway (GO:0038123)

Part of: Toll Like Receptor 2 (TLR2) Cascade
Child pathways:
- MyD88:MAL(TIRAP) cascade initiated on plasma membrane

TLR1 is expressed by monocytes. TLR1 and TLR2 cotranslationally form heterodimeric complexes on the cell surface and in the cytosol. The TLR2:TLR1 complex recognizes Neisserial PorB and Mycobacterial triacylated lipoproteins and peptides, amongst others, triggering up-regulation of nuclear factor-kappaB production and apoptotic cascades. Such cooperation between TLR1 and TLR2 on the cell surface of normal human peripheral blood mononuclear cells, for instance, leads to the activation of pro-inflammatory cytokine secretion (Sandor et al. 2003).
References, PMID: 12975352